A human network variation map (an asterisk marks a variant)

Members
Telomerase RNA maturation (N01475): TERC+TGS1 -> TERC+PAPD5 -> TERC+PARN+ZCCHC8
Assembly and trafficking of telomerase (N01476): TERC+TERT+Pontin+Reptin == DKC1+NOP10+NHP2+GAR1+NAF1 -> TERC+TERT+Pontin+Reptin+Dyskerins == WRAP53+TriC
Telomere elongation (N01477): RTEL1+RAP1+TRF2+TIN2+TRF1+POT1+ACD == telomerase -> Shelterin == CTC1+STN1+TEN1

This map is Telomere length regulation.
KEGG network variation map nt06510, Homo sapiens
Category: Pathway view; Replication and repair

Diseases
Dyskeratosis congenita (H00507)
Pulmonary fibrosis and/or bone marrow failure, telomere-related (H02569)
Cerebroretinal microangiopathy with calcifications and cysts (H02251)
